EC 1.1.99.21: D-sorbitol dehydrogenase (acceptor) (BRENDA)
Synonyms: D-sorbitol dehydrogenase, FAD-SLDH, GoSLDH, mSLDH, PQQ-dependent D-sorbitol dehydrogenase, SDH, SLDH, sldhAB, sorbitol dehydrogenase
BRENDA pathways: ascorbate metabolism; degradation of sugar alcohols
KEGG pathways: Fructose and mannose metabolism
MetaCyc pathways: 2-keto-L-gulonate biosynthesis; L-ascorbate biosynthesis III (D-sorbitol pathway)

Protein in Gluconobacter oxydans: var. alpha IFO 3254 [Shinagawa 1982a, Shinagawa 1982b]; identical with glycerol dehydrogenase, EC1.1.99.22, and D-arabitol dehydrogenase, EC1.1.1.11 [Matsushita 2003]; studied in [Kinast 1981, Yang 2008b, Selvaraj 2016, Kim 2016, Ke 2018, Liu 2020]; IFO 3255 [Yang 2008a]; sldB (Q70JP0), sldA (Q70JN9) (small and large subunits, SldB and SldA) [Xu 2014]; ZJB-605 [Ke 2019]
Natural substrates and products in Gluconobacter oxydans: D-sorbitol + acceptor -> L-sorbose + reduced acceptor (high specificity) [Shinagawa 1982a, Shinagawa 1982b]; production of 5-keto-D-gluconate is solely dependent on enzyme [Matsushita 2003]; D-sorbitol + acceptor -> L-sorbose + reduced acceptor [Selvaraj 2016]; D-sorbitol + acceptor -> L-sorbose + reduced acceptor (D-sorbitol is oxidized in the periplasm in a chemo-, regio-, and stereoselective manner to L-sorbose by the membrane-bound dehydrogenase; product: the oxidation product accumulates in the culture medium) [Xu 2014]; D-sorbitol + NADP+ <=> L-sorbose + NADPH [Kim 2016]; this SLDH is distinguished from other L-sorbose-producing enzymes by its high activity and substrate specificity. Isothermal titration calorimetry shows that the protein binds more strongly to D-sorbitol than other L-sorbose-producing enzymes, and substrate docking analysis confirms a higher turnover rate [Kim 2016]
Substrates and products in Gluconobacter oxydans: D-mannitol + acceptor -> ? + reduced acceptor (oxidation at 5% the rate of D-sorbitol) [Shinagawa 1982a, Shinagawa 1982b]; D-sorbitol + acceptor -> L-sorbose + reduced acceptor (high specificity, the following dyes act in vitro as acceptors: 2,6-dichlorophenolindophenol, phenazine methosulfate, potassium ferricyanide, nitro blue tetrazolium or tetramethyl-p-phenylenediamine) [Shinagawa 1982a]; no oxidation of D-arabitol, L-iditol, meso-erythritol, galactitol, dulcitol, ribitol, xylitol [Shinagawa 1982a, Shinagawa 1982b]; D-sorbitol + acceptor -> L-sorbose + reduced acceptor [Shinagawa 1982b, Matsushita 2003, Xu 2014]; D-arabitol + acceptor -> D-xylulose + reduced acceptor [Matsushita 2003]; D-gluconate + acceptor -> 5-keto-D-gluconate + reduced acceptor [Matsushita 2003]; D-mannitol + acceptor -> D-fructose + reduced acceptor [Matsushita 2003]; glycerol + acceptor -> dihydroxyacetone + reduced acceptor [Matsushita 2003]; meso-erythritol + acceptor -> L-erythrulose + reduced acceptor [Matsushita 2003]; ribitol + acceptor -> ? + reduced acceptor [Matsushita 2003]; 1-benzyloxycarbonylamino-1-deoxy-D-sorbitol + acceptor -> N-benzyloxycarbonyl-6-amino-L-sorbose + reduced acceptor [Kinast 1981]; D-sorbitol + phenazine methosulfate -> ? (the catalytic reaction follows an ordered Bi Bi mechanism, the native mSLDH bears two different substrate-binding sites, one for ubiquinone using as electron acceptor and the other for D-sorbitol, in addition to PQQ-binding and Mg2+-binding sites in the catalytic center) [Yang 2008a]; D-sorbitol + ubiquinone-2 -> ? [Yang 2008a]; 1-(2-hydroxyethyl)amino-1-deoxy-D-sorbitol + acceptor -> 6-(2-hydroxyethyl)amino-6-deoxy-L-sorbose + reduced acceptor [Yang 2008b]; binding mode of D-sorbitol with sorbitol dehydrogenase using QM-polarized ligand docking and molecular dynamics simulations, His302, Met366, and Asp368 actively participate in D-sorbitol binding, H302 directly forms hydrogen bonds with D-sorbitol and the role of His302 is to hold the D-sorbitol, overview [Selvaraj 2016]; GoSLDH is highly specific towards D-sorbitol, mannitol, and D-arabinitol (Table S2). No activity is detected with L-arabinitol, xylitol, ribitol, myo-inositol, and glycerol [Kim 2016]
Cofactors in Gluconobacter oxydans: cytochrome c (tightly bound , dehydrogenase-cytochrome c complex, separable by SDS-PAGE) [Shinagawa 1982a, Shinagawa 1982b]; FAD (flavoprotein, covalently bound, 0.4 mol/mol enzyme) [Shinagawa 1982a]; NAD+, NADP+ or molecular oxygen are completely inactive [Shinagawa 1982a, Shinagawa 1982b]; cytochrome c (rapid reduction in the presence of coenzyme Q1) [Shinagawa 1982b]; FAD [Shinagawa 1982b]; 2,6-dichlorophenolindophenol (acts in vitro as acceptor together with phenazine methosulfate) [Matsushita 2003]; pyrroloquinoline quinine [Yang 2008a]; enzyme GoSLDH exhibits a preference for NADP+ over NAD+ as a coenzyme and is exclusively an NADP+-dependent enzyme showing only 2.5% relative activity with NAD+ [Kim 2016]; NADP+ [Kim 2016]; NADPH [Kim 2016]; pyrroloquinoline quinone (the cofactor transfers redox equivalents to the respiratory chain during the biotransformation of NHEG to 6NSL) [Liu 2020]
Metals and ions in Gluconobacter oxydans: KCl (activation) [Shinagawa 1982a]; Mg2+, Co2+, and Mn2+ ions show no stimulatory influence on GoSLDH activity [Kim 2016]
Inhibitors (-) in Gluconobacter oxydans: D-sorbose (non-competitive inhibition, sorbitol or phenazine methosulfate as substrates) [Yang 2008a]; Ba2+ [Kim 2016]; Ca2+ [Kim 2016]; Cu2+ [Kim 2016]; K+ [Kim 2016]; EDTA treatment does not affect the initial enzyme activity [Kim 2016]; Zn2+ [Kim 2016]
KM in Gluconobacter oxydans: 30 mM for D-sorbitol [Shinagawa 1982a, Shinagawa 1982b]; 0.0257 mM for ubiquinone-2 [Yang 2008a]; 0.0314 mM for phenazine methosulfate [Yang 2008a]; 16.8 mM for D-sorbitol (ubiquinone-2 as electron acceptor) [Yang 2008a]; 23.2 mM for D-sorbitol (phenazine methosulfate as electron acceptor) [Yang 2008a]; protein-ligand molecular docking and thermodynamics, overview [Selvaraj 2016]; 0.0882 mM for NADP+ (pH 10.0, 25°C) [Kim 2016]; 38.9 mM for D-sorbitol (pH 10.0, 25°C) [Kim 2016]
kcat in Gluconobacter oxydans: 3820 s-1 for D-sorbitol (pH 10.0, 25°C) [Kim 2016]
kcat/KM in Gluconobacter oxydans: 98.1 mM-1 s-1 for D-sorbitol (pH 10.0, 25°C) [Kim 2016]
Specific activity in Gluconobacter oxydans: 433 µmol/min/mg [Shinagawa 1982a, Shinagawa 1982b]; 62 µmol/min/mg [Yang 2008b]; Gluconobacter oxydans G624 shows SLDH activity of 43.2 U/mL and a 20% conversion yield from D-sorbitol to L-sorbose at 18 h of fermentation [Kim 2016]; 3570 µmol/min/mg (purified recombinant enzyme, with D-sorbitol using NADP+ as a coenzyme, pH 10.0, 25°C) [Kim 2016]
Function in Gluconobacter oxydans: malfunction (mutation of His302 results in the denaturation of protein structure and loss of stability) [Selvaraj 2016]; metabolism (membrane-bound D-sorbitol dehydrogenase is involved in the biotransformation of D-sorbitol to L-sorbose) [Selvaraj 2016]; sequence alignment-based homology modeling using the structure of NAD-bound sorbitol dehydrogenase, EC 1.1.1.14, with UniProt ID Q9KWR5 as template [Selvaraj 2016]; evolution (GoSLDH sequencing, structure analyses, and biochemical studies, suggest that it belongs to the NADP+-dependent polyol specific long-chain sorbitol dehydrogenase family. GoSLDH possesses the active site residues of Asp190, Val228, Lys294, and Asp299 and the conserved catalytic motif (KXXXXHXXH) for polyol-specific long-chain dehydrogenase) [Kim 2016]; structure comparisons and molecular docking, overview [Kim 2016]
Localisation in Gluconobacter oxydans: cytoplasmic membrane [Shinagawa 1982a]; cytoplasmic membrane (outer surface) [Shinagawa 1982b]; membrane (cytoplasmic membrane) [Matsushita 2003]; membrane (membrane-bound dehydrogenase) [Selvaraj 2016]; membrane (the membrane-bound dehydrogenase locates on the outer surface of the cytoplasmic membrane. The oxidation products accumulate in the culture medium) [Xu 2014]; membrane [Ke 2018]
Variants in Gluconobacter oxydans: enzyme disruption mutant, oxidation activity against D-arabitol, D-sorbitol, D-mannitol, ribitol, meso-erythritol and glycerol are diminished [Matsushita 2003]; method evaluation and optimization for engineered L-sorbose production in Gluconobater oxydans by self-overexpressing the sldhAB gene in Gluconobacter oxydans strain WSH-003 with an optimal poly(A/T) tail under the constitutive promoter PtufB, the titer and the productivity of L-sorbose are enhanced by 36.3% and 25.0%, respectively, in a 1-L fermenter. Immobilization of Gluconobacter oxydans-sldhAB6 cells further improves the L-sorbose titer by 33.7% after 20 days of semi-continuous fed-batch fermentation. Immobilization of recombinant enzyme in calcium alginate beads, the L-sorbose titer is improved by 33.7% by the immobilization of sldhAB6 cells [Xu 2014]; K294Q (site-directed mutagenesis, inactive mutant) [Kim 2016]; stability of GoSLDH significantly improves up to 13.6fold after cross-linking of immobilized enzyme on silica nanoparticles and retains 62.8% residual activity after 10 cycles of reuse. Covalent immobilization of GoSLDH onto SiO2 nanoparticles: the amino groups of amino acids such as lysine present on the surface of GoSLDH react with the glutaraldehyde activates SiO2 nanoparticles to form covalent bonds during immobilization at pH 7. The IY and IE of GoSLDH immobilized on different silica nanoparticles are in the ranges of 40.4-71.2% and 53.5-76.7%, respectively [Kim 2016]
Subunits in Gluconobacter oxydans: 1 * 63000 + 1 * 51000 + 1 * 17000, dissociation into 3 components, a flavoprotein (MW 63000), a cytochrome c (MW 51000) and an unknown polypeptide (MW 17000), SDS-PAGE [Shinagawa 1982a, Shinagawa 1982b]; x * 80000 (subunit SldA, calculated: 81730 Da), SDS-PAGE [Yang 2008b]; x * 53580, about, sequence calculation [Selvaraj 2016]; structure analysis by QM-polarized ligand docking and molecular dynamics simulations, modelling, overview [Selvaraj 2016]; dimer [Xu 2014, Kim 2016]
Molecular weight in Gluconobacter oxydans: 17000 Da (1 * 63000 + 1 * 51000 + 1 * 17000, dissociation into 3 components, a flavoprotein (MW 63000), a cytochrome c (MW 51000) and an unknown polypeptide (MW 17000), SDS-PAGE) [Shinagawa 1982a, Shinagawa 1982b]; 51000 Da (1 * 63000 + 1 * 51000 + 1 * 17000, dissociation into 3 components, a flavoprotein (MW 63000), a cytochrome c (MW 51000) and an unknown polypeptide (MW 17000), SDS-PAGE) [Shinagawa 1982a, Shinagawa 1982b]; 63000 Da (1 * 63000 + 1 * 51000 + 1 * 17000, dissociation into 3 components, a flavoprotein (MW 63000), a cytochrome c (MW 51000) and an unknown polypeptide (MW 17000), SDS-PAGE) [Shinagawa 1982a, Shinagawa 1982b]; 131000 Da (calculated sum of each MW of the 3 subunits) [Shinagawa 1982a, Shinagawa 1982b]; 80000 Da (x * 80000 (subunit SldA, calculated: 81730 Da), SDS-PAGE) [Yang 2008b]; 53580 Da [Selvaraj 2016]; 53640 Da [Kim 2016]
pH optimum in Gluconobacter oxydans: 4.5 [Shinagawa 1982a, Shinagawa 1982b]; 5 (assay at) [Matsushita 2003]; 5 [Kinast 1981]; 6 (assay at) [Xu 2014]; 10 (oxidation reaction) [Kim 2016]
pH range in Gluconobacter oxydans: 9 (about 50% of activity at pH 5.0) [Matsushita 2003]; 7.5-11 (activity range, profile overview) [Kim 2016]
Temperature optimum in Gluconobacter oxydans: 25 °C [Shinagawa 1982a, Shinagawa 1982b]; 32 °C [Kinast 1981]; 25 °C (assay at) [Xu 2014]; 70 °C (oxidation reaction) [Kim 2016]
Temperature range in Gluconobacter oxydans: 20-80 °C (activity range, profile overview) [Kim 2016]
Stability in Gluconobacter oxydans: D-sorbitol stabilizes during solubilization and purification [Shinagawa 1982a]; ionic detergents, such as cetylpyridinium chloride, cetyltrimethyl ammonium bromide and sodium stearate, inactivate [Shinagawa 1982a]; Triton X-100, best detergent for solubilization [Shinagawa 1982a]
Storage in Gluconobacter oxydans: 5°C, 50% loss of activity overnight [Shinagawa 1982a]; 5°C, storage for several months leads to cytochrome c decomposition [Shinagawa 1982a]; stable at 80°C for more than two months in the presence of 0.1% Tween-20 [Yang 2008a]
Cloning in Gluconobacter oxydans: gene sldhAB, enzyme overexpression in an industrial strain Gluconobacter oxydans WSH-003 with a strong promoter PtufB, subcloning in Escherichia coli strain JM109, quantitative real-time PCR expression analysis [Xu 2014]; gene sldh, subcloning in Escherichia coli strain DH5alpha, recombinant expression of His6-tagged wild-type and mutant enzymes in Escherichia coli strain BL21(DE3)-CodonPlus RIL [Kim 2016]
Purification in Gluconobacter oxydans: by CM-cellulose and sephacryl HR 400 column chromatography [Yang 2008a]; ion exchange chromatography, gel filtration [Yang 2008b]; recombinant His6-tagged wild-type and mutant enzymes from Escherichia coli strain BL21(DE3)-CodonPlus RIL [Kim 2016]
Application in Gluconobacter oxydans: synthesis (production of 6-amino-L-sorbose, which is an intermediate in the miglitol production and an intermediate for oral alpha-glucosidase-inhibitors) [Kinast 1981]; synthesis (the most prominent industrial method of producing L-sorbose is the biotransformation of D-sorbitol to L-sorbose in Gluconobacter species or Acetobacter species. L-sorbose is an important carbohydrate that is predominantly used as a starting material in the biosynthesis of L-ascorbic acid) [Xu 2014]; synthesis (biosynthesis of miglitol intermediate 6-(N-hydroxyethyl)-amino-6-deoxy-alpha-L-sorbofuranose by an improved D-sorbitol dehydrogenase from Gluconobacter oxydans. Miglitol (N-hydroxyethyl-1-deoxynojirimycin) is a pseudomonosaccharide alpha-glucosidase inhibitor in the treatment of non-insulin-dependent mellitus) [Ke 2018]; pharmacology (miglitol (N-hydroxyethyl-1-deoxynojirimycin), a type of hypoglycemic drug works by competitively inhibiting alpha-glucosidase activity to control postprandial blood glucose, can be used in the treatment of type II diabetes mellitus. 6-(N-hydroxyethyl)-amino-6-deoxy-alpha-L-sorbofuranose, is a key intermediate for the synthesis of miglitol, is produced from N-2-hydroxyethyl glucamine (NHEG) by biotransformation with resting cells of Gluconobacter oxydans. Balanced co-expression of both the mSLDH and the PQQ synthases is effective for the industrial production of 6-(N-hydroxyethyl)-amino-6-deoxy-L-sorbofuranose) [Liu 2020]; pharmacology synergistic improvement of PQQ-dependent D-sorbitol dehydrogenase activity from Gluconobacter oxydans for the biosynthesis of miglitol precursor 6-(N-hydroxyethyl)-amino-6-deoxy-alpha-L-sorbofuranose. Miglitol (N-hydroxyethyl-1-deoxynojirimycin) is a pseudomonosaccharide glucosidase inhibitor in the treatment of non-insulin-dependent mellitus Gluconobacter oxydans [Ke 2019]
Names used in Gluconobacter oxydans: D-sorbitol dehydrogenase (membrane-bound pyrroloquinoline quinine dependent, mSLDH) [Yang 2008a]; D-sorbitol dehydrogenase [Yang 2008b, Selvaraj 2016]; SDH [Selvaraj 2016]; SLDH [Xu 2014, Kim 2016]; sldhAB [Xu 2014]; sorbitol dehydrogenase [Xu 2014, Kim 2016]; GoSLDH [Kim 2016]; mSLDH [Ke 2018, Liu 2020, Ke 2019]; PQQ-dependent D-sorbitol dehydrogenase [Ke 2019]

Protein in Gluconobacter frateurii: studied in [Toyama 2005, Soemphol 2012]; THD32, wild type and mutant defective in FAD-SLDH [Soemphol 2008]
Natural substrates and products in Gluconobacter frateurii: D-sorbitol + acceptor -> L-sorbose + reduced acceptor [Soemphol 2012]
Substrates and products in Gluconobacter frateurii: D-sorbitol + acceptor -> L-sorbose + reduced acceptor (production of L-sorbose is similar in the wild-type strain and the FAD-SLDH defective strain, the enzyme is induced by L-sorbose and by D-sorbitol, FAD-SLDH links preferably to the cyanide-insensitive terminal oxidase) [Soemphol 2008]
Cofactors in Gluconobacter frateurii: FAD [Soemphol 2008, Soemphol 2012]
Expression in Gluconobacter frateurii: up-regulated (transcriptional regulator SldR induces the expression of the enzyme after L-sorbose has accumulated) [Soemphol 2012]
Localisation in Gluconobacter frateurii: membrane [Soemphol 2012]
Cloning in Gluconobacter frateurii: in Escherichia coli, plasmids harboring the disrupted gene are introduced into Gluconobacter frateurii THD32 by electroporation [Soemphol 2008]
Purification in Gluconobacter frateurii: by cell disruption and ultracentrifugation [Soemphol 2008]
Names used in Gluconobacter frateurii: D-sorbitol dehydrogenase [Toyama 2005]; D-sorbitol dehydrogenase (membrane-bound FAD-dependent D-sorbitol dehydrogenase FAD-SLDH) [Soemphol 2008]; FAD-SLDH [Soemphol 2012]

Protein in Bradyrhizobium japonicum: studied in [Fredslund 2016]
Natural substrates and products in Bradyrhizobium japonicum: D-glucitol + NAD+ -> D-fructose + NADH + H+ [Fredslund 2016]; L-glucitol + NAD+ -> D-sorbose + NADH + H+ (90% conversion) [Fredslund 2016]
Cofactors in Bradyrhizobium japonicum: NAD+ [Fredslund 2016]
Thermal stability in Bradyrhizobium japonicum: 47 °C (melting temperature) [Fredslund 2016]
Crystal structure in Bradyrhizobium japonicum: sitting drop vapor diffusion method, using 1.4 M NaH2PO4/K2HPO4 pH 5.6 [Fredslund 2016]
Cloning in Bradyrhizobium japonicum: expressed in Escherichia coli BL21-Gold (DE3) cells [Fredslund 2016]
Purification in Bradyrhizobium japonicum: metal affinity column chromatography [Fredslund 2016]
Names used in Bradyrhizobium japonicum: SDH [Fredslund 2016]

Protein in Gluconobacter oxydans G624: studied in [Kim 2016]
Natural substrates and products in Gluconobacter oxydans G624: D-sorbitol + NADP+ <=> L-sorbose + NADPH [Kim 2016]; this SLDH is distinguished from other L-sorbose-producing enzymes by its high activity and substrate specificity. Isothermal titration calorimetry shows that the protein binds more strongly to D-sorbitol than other L-sorbose-producing enzymes, and substrate docking analysis confirms a higher turnover rate [Kim 2016]
Substrates and products in Gluconobacter oxydans G624: GoSLDH is highly specific towards D-sorbitol, mannitol, and D-arabinitol (Table S2). No activity is detected with L-arabinitol, xylitol, ribitol, myo-inositol, and glycerol [Kim 2016]

Protein in Gluconobacter frateurii THD32: studied in [Soemphol 2012]
Natural substrates and products in Gluconobacter frateurii THD32: D-sorbitol + acceptor -> L-sorbose + reduced acceptor [Soemphol 2012]
Substrates and products in Gluconobacter frateurii THD32: D-sorbitol + acceptor -> L-sorbose + reduced acceptor (production of L-sorbose is similar in the wild-type strain and the FAD-SLDH defective strain, the enzyme is induced by L-sorbose and by D-sorbitol, FAD-SLDH links preferably to the cyanide-insensitive terminal oxidase) [Soemphol 2008]

Protein in Bradyrhizobium japonicum USDA110: studied in [Fredslund 2016]
Natural substrates and products in Bradyrhizobium japonicum USDA110: D-glucitol + NAD+ -> D-fructose + NADH + H+ [Fredslund 2016]; L-glucitol + NAD+ -> D-sorbose + NADH + H+ (90% conversion) [Fredslund 2016]

Protein in Gluconobacter oxydans WSH-003: sldB (Q70JP0), sldA (Q70JN9) (small and large subunits, SldB and SldA) [Xu 2014]
Natural substrates and products in Gluconobacter oxydans WSH-003: D-sorbitol + acceptor -> L-sorbose + reduced acceptor (D-sorbitol is oxidized in the periplasm in a chemo-, regio-, and stereoselective manner to L-sorbose by the membrane-bound dehydrogenase; product: the oxidation product accumulates in the culture medium) [Xu 2014]
Substrates and products in Gluconobacter oxydans WSH-003: D-sorbitol + acceptor -> L-sorbose + reduced acceptor [Xu 2014]

Protein in Gluconobacter oxydans M5: studied in [Yang 2008b]
Substrates and products in Gluconobacter oxydans M5: 1-(2-hydroxyethyl)amino-1-deoxy-D-sorbitol + acceptor -> 6-(2-hydroxyethyl)amino-6-deoxy-L-sorbose + reduced acceptor [Yang 2008b]

Protein in Gluconobacter oxydans ZJB16009: studied in [Ke 2018]

References:
[Shinagawa 1982a] Shinagawa, E.; Matsushita, K.; Adachi, O.; Ameyama, M. Purification and characterization of D-sorbitol dehydrogenase from membrane of Gluconobacter suboxydans var. alpha (1982), Agric. Biol. Chem., 46, 135-141.
[Shinagawa 1982b] Shinagawa, E.; Ameyama, M. D-Sorbitol dehydrogenase from Gluconobacter suboxydans, membrane-bound (1982), Methods Enzymol., 89, 141-145.
[Matsushita 2003] Matsushita, K.; Fujii, Y.; Ano, Y.; Toyama, H.; Shinjoh, M.; Tomiyama, N.; Miyazaki, T.; Sugisawa, T.; Hoshino, T.; Adachi, O. 5-Keto-D-gluconate production is catalyzed by a quinoprotein glycerol dehydrogenase, major polyol dehydrogenase, in Gluconobacter species (2003), Appl. Environ. Microbiol., 69, 1959-1966.
[Kinast 1981] Kinast, G.; Schedel, M. Vierstufige 1-Desoxynojirimycin-Synthese mit einer Biotransformation als zentralem Reaktionsschritt (1981), Angew. Chem., 93, 799-800.
[Toyama 2005] Toyama, H.; Soemphol, W.; Moonmangmee, D.; Adachi, O.; Matsushita, K. Molecular properties of membrane-bound FAD-containing D-sorbitol dehydrogenase from thermotolerant Gluconobacter frateurii isolated from Thailand (2005), Biosci. Biotechnol. Biochem., 69, 1120-1129.
[Yang 2008a] Yang, X.P.; Wei, L.J.; Ye, J.B.; Yin, B.; Wei, D.Z. A pyrroloquinoline quinine-dependent membrane-bound d-sorbitol dehydrogenase from Gluconobacter oxydans exhibits an ordered Bi Bi reaction mechanism (2008), Arch. Biochem. Biophys., 477, 206-210.
[Soemphol 2008] Soemphol, W.; Adachi, O.; Matsushita, K.; Toyama, H. Distinct physiological roles of two membrane-bound dehydrogenases responsible for D-sorbitol oxidation in Gluconobacter frateurii (2008), Biosci. Biotechnol. Biochem., 72, 842-850.
[Yang 2008b] Yang, X.P.; Wei, L.J.; Lin, J.P.; Yin, B.; Wei, D.Z. Membrane-bound pyrroloquinoline quinone-dependent dehydrogenase in Gluconobacter oxydans M5, responsible for production of 6-(2-hydroxyethyl) amino-6-deoxy-L-sorbose (2008), Appl. Environ. Microbiol., 74, 5250-5253.
[Soemphol 2012] Soemphol, W.; Saichana, N.; Yakushi, T.; Adachi, O.; Matsushita, K.; Toyama, H. Characterization of genes involved in D-sorbitol oxidation in thermotolerant Gluconobacter frateurii (2012), Biosci. Biotechnol. Biochem., 76, 1497-1505.
[Fredslund 2016] Fredslund, F.; Otten, H.; Gemperlein, S.; Poulsen, J.C.; Carius, Y.; Kohring, G.W.; Lo Leggio, L. Structural characterization of the thermostable Bradyrhizobium japonicum D-sorbitol dehydrogenase (2016), Acta Crystallogr. Sect. F, 72, 846-852.
[Selvaraj 2016] Selvaraj, C.; Krishnasamy, G.; Jagtap, S.; Patel, S.; Dhiman, S.; Kim, T.; Singh, S.; Lee, J. Structural insights into the binding mode of D-sorbitol with sorbitol dehydrogenase using QM-polarized ligand docking and molecular dynamics simulations (2016), Biochem. Eng. J., 114, 244-256.
[Xu 2014] Xu, S.; Wang, X.; Du, G.; Zhou, J.; Chen, J. Enhanced production of L-sorbose from D-sorbitol by improving the mRNA abundance of sorbitol dehydrogenase in Gluconobacter oxydans WSH-003 (2014), Microb. Cell Fact., 13, 146.
[Kim 2016] Kim, T.S.; Patel, S.K.; Selvaraj, C.; Jung, W.S.; Pan, C.H.; Kang, Y.C.; Lee, J.K. A highly efficient sorbitol dehydrogenase from Gluconobacter oxydans G624 and improvement of its stability through immobilization (2016), Sci. Rep., 6, 33438.
[Ke 2018] Ke, X.; Wang, N.N.; Yu, P.H.; Lu, Y.H.; Hu, Z.C.; Zheng, Y.G. Biosynthesis of miglitol intermediate 6-(N-hydroxyethyl)-amino-6-deoxy-?-l-sorbofuranose by an improved d-sorbitol dehydrogenase from Gluconobacter oxydans (2018), 3 Biotech, 8, 231 .
[Liu 2020] Liu, D.; Ke, X.; Hu, Z.C.; Zheng, Y.G. Combinational expression of D-sorbitol dehydrogenase and pyrroloquinoline quinone increases 6-(N-hydroxyethyl)-amino-6-deoxy-?-L-sorbofuranose production by Gluconobacter oxydans through cofactor manipulation (2020), Enzyme Microb. Technol., 141, 109670 .
[Ke 2019] Ke, X.; Pan-Hong, Y.; Hu, Z.C.; Chen, L.; Sun, X.Q.; Zheng, Y.G. Synergistic improvement of PQQ-dependent D-sorbitol dehydrogenase activity from Gluconobacter oxydans for the biosynthesis of miglitol precursor 6-(N-hydroxyethyl)-amino-6-deoxy-?-L-sorbofuranose (2019), J. Biotechnol., 300, 55-62 .